SLX1A: pathway-derived functional interactions
Reactome functional interaction network. Organism: Homo sapiens.

- SLX1A acts on [catalysis] ATM, BARD1, BLM, BRCA1, BRCA2, BRIP1, DNA2, EXO1, KAT5, MRE11, NBN, PALB2, RAD50, RAD51, RAD51AP1, RAD51B, RAD51C, RAD51D, RBBP8, RMI1, RMI2, SEM1, TOP3A, WRN, XRCC2, XRCC3.
- SLX1A is functionally linked, without direction, to [same complex, shared input] CENPS, CENPX, DCLRE1A, EME1, ERCC1, ERCC4, FAAP100, FAAP20, FAAP24, FAN1, FANCA, FANCB, FANCC, FANCD2, FANCE, FANCF, FANCG, FANCI, FANCL, FANCM, MUS81, RPS27A, UBA52, UBB, UBC.
- SLX1A is functionally linked, without direction, to [same complex] SLX4.
- SLX1A is inhibited by (-) [inhibition] USP1, WDR48.